Signaling pathways involved into the radiation-induced resistance
Vitamin D, gut microbiota, and radiation-related resistance: a love-hate triangle. Ruixue Huang, et al. J Exp Clin Cancer Res. 2019;38:493. PMC6915920, F1

Signaling pathways involved into the radiation-induced resistance. The extensive studied signaling pathways consist of DNA damage repair pathway, inflammation pathway, hypoxic pathway

Automatic matches of the figure's words to Homo sapiens gene names (unchecked): NFKB1, NFKB2, REL, RELA, RELB, STAT3, SETD2
